Schematic illustration delineating the role of alpinetin therapy
Alpinetin inhibits breast cancer growth by ROS/NF‐κB/HIF‐1α axis. Tao Zhang, et al. J Cell Mol Med. 2020 Aug;24(15):8430-8440. PMC7412407, F6

Schematic illustration delineating the role of alpinetin therapy. Alpinetin induced release of cytochrome c and then mitochondria‐dependent apoptosis in breast cancer cells. Mitochondrial dysfunction leads to reduced intracellular ROS generation and then inhibits activated NF‐κB pathway. Defective NF‐kB‐mediated HIF‐1α gene inhibits cancer cell proliferation and migration via its hundreds of oncogenic target genes
